SNR68 (SGD:S000006459)
Organism: Saccharomyces cerevisiae S288C
Type: Gene Ontology causal activity model

Annotated activities:
- SNR68 acts in rRNA methylation [match to sequence model: PMID 10024243]
- SNR68 has rRNA 2'-O-ribose methylation guide activity [match to sequence model: PMID 10024243]
Other statements:
- SNR68 (located in nucleolus) [curator inference: PMID 10024243]
- SNR68 (part of box C/D methylation guide snoRNP complex) [curator inference: PMID 10024243]